MNXR120622: reaction in the MetaNetX namespace

Reaction: trichodermol (MNXM163908) + an oxidized flavin (MNXM729100) + H2O (WATER) = 12,13-epoxytrichothec-9-ene (MNXM164053) + a reduced flavin (MNXM728238) + O2 (MNXM735438)
Not balanced or not checked.
Compounds:
- trichodermol (MNXM163908; metacycM:CPD-18429), C15H22O3, charge 0, SMILES CC1=C[C@H]2O[C@@H]3C[C@@H](O)[C@@](C)(C34CO4)[C@@]2(C)CC1
- an oxidized flavin (MNXM729100; chebi:60531), C12H8N4O2*, charge -1, SMILES [*]N1C2=CC(C)=C(C)C=C2N=C2C(=O)[N-]C(=O)N=C21
- H2O (WATER; mnx:WATER), H2O, charge 0, SMILES [H]O[H]
- 12,13-epoxytrichothec-9-ene (MNXM164053; metacycM:CPD-18428), C15H22O2, charge 0, SMILES CC1=C[C@H]2O[C@@H]3CC[C@@](C)(C34CO4)[C@@]2(C)CC1
- a reduced flavin (MNXM728238; chebi:62787), C12H11N4O2*, charge 0, SMILES [*]N1C2=CC(C)=C(C)C=C2NC2=C1NC(=O)NC2=O
- O2 (MNXM735438; chebi:15379), O2, charge 0, SMILES O=O
EC numbers: 1.14.14

The same reaction in each source database:
- MetaCyc RXN-17057: 12,13-epoxytrichothec-9-ene + a reduced [NADPH-hemoprotein reductase] + dioxygen => trichodermol + an oxidized [NADPH-hemoprotein reductase] + H2O
